Selenocysteinyl-tRNA(Sec) biosynthesis in Staphylococcus aureus (strain bovine RF122 / ET3-1)

Class: Aminoacyl-tRNA biosynthesis

Sub-pathway: L-seryl-tRNA(Sec) from L-serine and tRNA(Sec)
Step 1 of 1: Serine--tRNA ligase, gene serS (SAB0009), UniProt Q2YUR2, EC 6.1.1.11
  tRNA(Ser) + L-serine + ATP = L-seryl-tRNA(Ser) + AMP + diphosphate + H(+) [RHEA:12292]
  tRNA(Sec) + L-serine + ATP = L-seryl-tRNA(Sec) + AMP + diphosphate + H(+) [RHEA:42580]
  Location: Cytoplasm
  Function: Catalyzes the attachment of serine to tRNA(Ser). Is also able to aminoacylate tRNA(Sec) with serine, to form the misacylated tRNA L-seryl-tRNA(Sec), which will be further converted into selenocysteinyl-tRNA(Sec).
  Evidence for the pathway: by sequence model
